(Gal)1 (GlcNAc)5 (Man)3 (Asn)1
KEGG glycan G10820

[Properties]
* Mass: 1664.5 (Asn)
* Composition: (Gal)1 (GlcNAc)5 (Man)3 (Asn)1

[Cross-references]
* CCSD
* GlyTouCan: G72718TT
* JCGGDB: JCGG-STR030450
